Riboflavin biosynthesis in Helicobacter pylori (strain ATCC 700392 / 26695) (Campylobacter pylori)

Class: Cofactor biosynthesis

Sub-pathway: 2-hydroxy-3-oxobutyl phosphate from D-ribulose 5-phosphate
Step 1 of 1: 3,4-dihydroxy-2-butanone 4-phosphate synthase, gene ribB (HP_0804), UniProt O25484, EC 4.1.99.12
  D-ribulose 5-phosphate = (2S)-2-hydroxy-3-oxobutyl phosphate + formate + H(+) [RHEA:18457]
  Cofactors: Mg(2+), Mn(2+)
  Function: Catalyzes the conversion of D-ribulose 5-phosphate to formate and 3,4-dihydroxy-2-butanone 4-phosphate.

Sub-pathway: 5-amino-6-(D-ribitylamino)uracil from GTP
Step 1 of 4: GTP cyclohydrolase-2, gene ribA (HP_0802), UniProt O08315, EC 3.5.4.25
  GTP + 4 H2O = 2,5-diamino-6-hydroxy-4-(5-phosphoribosylamino)-pyrimidine + formate + 2 phosphate + 3 H(+) [RHEA:23704]
  Cofactors: Zn(2+)
  Evidence for the pathway: by sequence model

Sub-pathway: riboflavin from 2-hydroxy-3-oxobutyl phosphate and 5-amino-6-(D-ribitylamino)uracil
Step 1 of 2: 6,7-dimethyl-8-ribityllumazine synthase, gene ribH (HP_0002), UniProt O24854, EC 2.5.1.78
  (2S)-2-hydroxy-3-oxobutyl phosphate + 5-amino-6-(D-ribitylamino)uracil = 6,7-dimethyl-8-(1-D-ribityl)lumazine + phosphate + 2 H2O + H(+) [RHEA:26152]
  Evidence for the pathway: by sequence model
